Reaction: L-Tyrosine + Betalamic acid <=> Portulacaxanthin II + H2O
KEGG reaction R08825

[Equation]
L-Tyrosine + Betalamic acid <=> Portulacaxanthin II + H2O

[Compounds]
H2O (C00001, H2O)
L-Tyrosine (C00082, C9H11NO3)
Betalamic acid (C08538, C9H9NO5)
Portulacaxanthin II (C08565, C18H18N2O7)

[Substrate-product pairs]
L-Tyrosine / Portulacaxanthin II (RC02352)
Betalamic acid / Portulacaxanthin II (RC02353)

[Pathways]
Betalain biosynthesis (map00965)
Biosynthesis of secondary metabolites (map01110)

[Comment]
spontaneous

[References]
Gandia-Herrero F et al. Betaxanthins as substrates for tyrosinase. An approach to the role of tyrosinase in the biosynthetic pathway of betalains. Plant Physiol 138:421-32 (2005) PMID:15805475
